Organism: Clostridium perfringens (strain 13 / Type A)

Sub-pathway: glycine from L-serine
Step 1 of 1: Serine hydroxymethyltransferase, gene glyA (CPE1929), UniProt Q8XJ32, EC 2.1.2.1
  (6R)-5,10-methylene-5,6,7,8-tetrahydrofolate + glycine + H2O = (6S)-5,6,7,8-tetrahydrofolate + L-serine [RHEA:15481]
  Cofactors: pyridoxal 5'-phosphate
  Location: Cytoplasm
  Function: Catalyzes the reversible interconversion of serine and glycine with tetrahydrofolate (THF) serving as the one-carbon carrier. This reaction serves as the major source of one-carbon groups required for the biosynthesis of purines, thymidylate, methionine, and other important biomolecules. Also exhibits THF-independent aldolase activity toward beta-hydroxyamino acids, producing glycine and aldehydes, via a retro-aldol mechanism.
  Evidence for the pathway: by sequence model

Pathway: glycine biosynthesis (amino-acid biosynthesis) in Clostridium perfringens (strain 13 / Type A).
